Regulon: Rv1776c regulon
Species: Mycobacterium tuberculosis H37Rv
Database: Abasy Atlas
Regulator gene: transcriptional regulator

Repressed targets (1):
- fgd1, F420-dependent glucose-6-phosphate dehydrogenase: weak evidence

Targets with no stated sign (57):
- Rv0059, hypothetical protein: weak evidence
- Rv0276, hypothetical protein: weak evidence
- Rv0133, GCN5-like N-acetyltransferase: weak evidence
- Rv0338c, iron-sulfur-binding reductase: weak evidence
- Rv0139, oxidoreductase: weak evidence
- groEL2, molecular chaperone GroEL: weak evidence
- PE2, PE family protein PE2: weak evidence
- Rv0365c, hypothetical protein: weak evidence
- Rv0455c, hypothetical protein: weak evidence
- Rv0063, oxidoreductase: weak evidence
- lipC, esterase LipC: weak evidence
- mazE1, antitoxin MazE1: weak evidence
- Rv0183, lysophospholipase: weak evidence
- gmhA, phosphoheptose isomerase: weak evidence
- Rv0347, membrane protein: weak evidence
- mtc28, proline-rich protein: weak evidence
- Rv0122, hypothetical protein: weak evidence
- Rv0374c, carbon monoxyde dehydrogenase small subunit: weak evidence
- ctpA, cation transporter ATPase A: weak evidence
- Rv0205, transmembrane protein: weak evidence
- ctpB, cation-transporter P-type ATPase B: weak evidence
- Rv0060, hypothetical protein: weak evidence
- Rv0225, hypothetical protein: weak evidence
- bioF2, 8-amino-7-oxononanoate synthase: weak evidence
- mce1C, Mce family protein Mce1C: weak evidence
- Rv0207c, hypothetical protein: weak evidence
- Rv0224c, methyltransferase: weak evidence
- Rv0121c, hypothetical protein: weak evidence
- Rv0466, hypothetical protein: weak evidence
- Rv0250c, hypothetical protein: weak evidence
- mmpL4, transmembrane transport protein MmpL4: weak evidence
- Rv0049, hypothetical protein: weak evidence
- Rv0227c, membrane protein: weak evidence
- eccE3, ESX-3 secretion system protein EccE: weak evidence
- gyrA, DNA gyrase subunit A: weak evidence
- Rv0223c, aldehyde dehydrogenase: weak evidence
- fhaB, FHA domain-containing protein FhaB: weak evidence
- Rv0128, transmembrane protein: weak evidence
- fadD2, fatty-acid--CoA ligase FadD2: weak evidence
- Rv0100, hypothetical protein: weak evidence
- hsp, heat shock protein: weak evidence
- pckG, phosphoenolpyruvate carboxykinase: weak evidence
- trmB, tRNA (guanine-N(7)-)-methyltransferase: weak evidence
- nrp, peptide synthetase Nrp: weak evidence
- pknB, serine/threonine-protein kinase PknB: weak evidence
- Rv0424c, hypothetical protein: weak evidence
- adhE1, zinc-type alcohol dehydrogenase subunit E: weak evidence
- Rv0299, toxin: weak evidence
- fgd2, F420-dependent glucose-6-phosphate dehydrogenase: weak evidence
- mazF1, toxin MazF1: weak evidence
- Rv0029, hypothetical protein: weak evidence
- eccB3, ESX-3 secretion system protein EccB3: weak evidence
- Rv0098, fatty acyl CoA thioesterase FcoT: weak evidence
- Rv0275c, transcriptional regulator: weak evidence
- Rv0097, oxidoreductase: weak evidence
- Rv0269c, hypothetical protein: weak evidence
- dnaN, DNA polymerase III subunit beta: weak evidence
